Organism: Mus musculus

Components:
1. Msl2 (E3 ubiquitin-protein ligase MSL2, UniProt Q69ZF8)
2. Msl1 (Male-specific lethal 1 homolog, UniProt Q6PDM1)
3. Kat8 (Histone acetyltransferase KAT8, UniProt Q9D1P2)
4. Msl3 (MSL complex subunit 3, UniProt Q9WVG9)

EC: EC:2.3.1.48
Rhea reactions: RHEA:45948
PDB structures: 2y0m, 2y0n
Evidence: biological system reconstruction evidence based on orthology evidence used in manual assertion (ECO:0005544)
References: PMID 16227571, PMID 20018852, PMID 22547026

Complex: MSL histone acetyltransferase complex
Complex Portal accession: CPX-859
Also called: Male-specific lethal complex; Mof:Msl1:Msl2:Msl3 complex; Myst1:Msl1:Msl2:Msl3 complex; Kat8:Msl1l1:Msl2:Msl3 complex; Kat8:Msl1:Kiaa1585:Msl3 complex; Kat8:Msl1: Msl2l1:Msl3 complex; Kat8:Msl1: Rnf184:Msl3 complex

Responsible for genome-wide H4K16 acetylation. Important for ATM-dependent cell cycle checkpoint control as well as transcriptional activation of Hox genes in coordination with the H3K4 methyltransferase, MLL. May achieve dosage compensation, equalizing the expression levels of X-chromosomal genes between males and females, by stochastic inactivation of one of the female X chromosomes.

Properties: Free Kat8 has little or no histone acetyltransferase activity.

Gene Ontology: MSL complex (GO:0072487); histone acetyltransferase activity (H4-K16 specific) (GO:0046972); proximal promoter sequence-specific DNA binding (GO:0000987); positive regulation of transcription, DNA-templated (GO:0045893); nucleus (GO:0005634)